Type: small molecule
Organism: Homo sapiens

Curated causal relations that act on it:
1. (3S)-3-hydroxy-3-methylglutaryl-CoA(5-) (small molecule) up-regulates the quantity of [this small molecule] by chemical modification.
  Evidence (PMID 31817290; Homo sapiens): There are three human enzymes with HMG-CoA lyase activity that are able to synthesize ketone bodies in different subcellular compartments. The mitochondrial HMG-CoA lyase was the first to be described, and catalyzes the cleavage of 3-hydroxy-3-methylglutaryl CoA to [this small molecule] and acetyl-CoA, the common final step in ketogenesis and leucine catabolism.
2. BDH2 (Dehydrogenase/reductase SDR family member 6) up-regulates the quantity of [this small molecule] by chemical modification.
  Evidence (PMID 16380372; Homo sapiens): Human DHRS6 is a previously uncharacterized member of the short chain dehydrogenases/reductase family and displays significant homologies to bacterial hydroxybutyrate dehydrogenases. Substrate screening reveals sole NAD+-dependent conversion of (R)-hydroxybutyrate to [this small molecule] with Km values of about 10 mm, consistent with plasma levels of circulating ketone bodies in situations of starvation or ketoacidosis.
3. HMGCLL1 (3-hydroxy-3-methylglutaryl-CoA lyase, cytoplasmic) up-regulates the quantity of [this small molecule] by chemical modification.
  Evidence (PMID 31817290; Homo sapiens): There are three human enzymes with HMG-CoA lyase activity that are able to synthesize ketone bodies in different subcellular compartments. The mitochondrial HMG-CoA lyase was the first to be described, and catalyzes the cleavage of 3-hydroxy-3-methylglutaryl CoA to [this small molecule] and acetyl-CoA, the common final step in ketogenesis and leucine catabolism.
4. (R)-3-hydroxybutyrate (small molecule) up-regulates the quantity of [this small molecule] as its precursor.
  Evidence (PMID 16380372; Homo sapiens): Human DHRS6 is a previously uncharacterized member of the short chain dehydrogenases/reductase family and displays significant homologies to bacterial hydroxybutyrate dehydrogenases. Substrate screening reveals sole NAD+-dependent conversion of (R)-hydroxybutyrate to [this small molecule] with Km values of about 10 mm, consistent with plasma levels of circulating ketone bodies in situations of starvation or ketoacidosis.
5. AACS (Acetoacetyl-CoA synthetase) down-regulates the quantity of [this small molecule] by chemical modification.
  Evidence (PMID 37356666; Homo sapiens): Acetoacetyl-CoA synthetase (AACS) is the key enzyme in the anabolic utilization of ketone bodies (KBs) for denovo lipid synthesis, a process that bypasses citrate and ATP citrate lyase. Acetoacetyl-CoA (AcAc-CoA) synthetase (AACS) (AcAc-CoA ligase, Enzyme Commission no.: 6.2.1.16) is a cytosolic lipogenic enzyme found in many tissues involved in lipid synthesis (1, 2, 3, 4, 5, 6, 7, 8, 9, 10, 11). It catalyzes the coupling of [this small molecule] (AcAc), one of the ketone bodies (KBs), to CoA in the reaction shown below to produce cytosolic AcAc-CoA.

Regulated entity: acetoacetate
Identifier: ChEBI:13705